MNXR163010: Efflux of Torasemide into hepatic vein

Reaction: chloride [side 1] + torasemide [side 2] = chloride [side 2] + torasemide [side 1]
Mass and charge balanced. Transport between compartments.
Compounds:
- chloride (MNXM735978; chebi:17996), Cl, charge -1, SMILES [Cl-]
- torasemide (MNXM87473; chebi:9637), C16H20N4O3S, charge 0, SMILES CC1=CC=CC(NC2=C(S(=O)(=O)NC(=O)NC(C)C)C=NC=C2)=C1

The same reaction in each source database:
- BiGG TMDOATtev (Efflux of Torasemide into hepatic vein): Chloride [cytosol] + Torasemide [extracellular] = Chloride [extracellular] + Torasemide [cytosol]
- VMH TMDOATtev: Chloride [extracellular] + Torasemide [cytosol] => Chloride [cytosol] + Torasemide [extracellular]
